Organism: Homo sapiens

Regulation collected from pathway and interaction resources:
- AR (Androgen receptor) regulates transcription of [this gene product] [HTRIdb; PMID 20610535]

Intercellular roles and location: ion channel, plasma membrane, transmembrane, transporter

Target: CALHM4
Identifier: Q5JW98
Protein name: Calcium homeostasis modulator protein 4